ZFYVE9: pathway-derived functional interactions
Reactome functional interaction network. Organism: Homo sapiens.

ZFYVE9 acts on [activation, same complex, shared input] PPP1CA, PPP1R15A.
ZFYVE9 acts on and is inhibited (-) by [activation, inhibition, same complex, same reaction, shared input] TGFBR1, TGFBR2.
ZFYVE9 is functionally linked, without direction, to [same complex, same reaction, shared input] SMAD2, SMAD3.
ZFYVE9 is functionally linked, without direction, to [same complex, shared input] PPP1CB, PPP1CC, TGFB1.
ZFYVE9 is functionally linked, without direction, to [same complex] PML.
ZFYVE9 is functionally linked, without direction, to [shared input] CAV1, SMURF1, SMURF2.
ZFYVE9 is inhibited by (-) [activation, inhibition, same complex, shared input] SMAD7.
ZFYVE9 is inhibited by (-) [activation, inhibition] STRAP.
ZFYVE9 is inhibited by (-) [inhibition] FKBP1A.